EC 1.1.1.8: glycerol-3-phosphate dehydrogenase (NAD(+))

Reaction catalysed:
- sn-glycerol 3-phosphate + NAD(+) = dihydroxyacetone phosphate + NADH + H(+)
Other names: alpha-glycerol phosphate dehydrogenase (NAD); alpha-glycerophosphate dehydrogenase (NAD); glycerol 1-phosphate dehydrogenase; glycerol-3-phosphate dehydrogenase (NAD); glycerol phosphate dehydrogenase (NAD); glycerophosphate dehydrogenase (NAD); hydroglycerophosphate dehydrogenase; L-alpha-glycerol phosphate dehydrogenase; L-alpha-glycerophosphate dehydrogenase; L-glycerol-3-phosphate dehydrogenase; L-glycerol phosphate dehydrogenase; L-glycerophosphate dehydrogenase; NAD-alpha-glycerophosphate dehydrogenase; NAD-dependent glycerol-3-phosphate dehydrogenase; NAD-dependent glycerol phosphate dehydrogenase; NADH-dihydroxyacetone phosphate reductase; NAD-L-glycerol-3-phosphate dehydrogenase; NAD-linked glycerol 3-phosphate dehydrogenase
Comments:
- Also acts on propane-1,2-diol phosphate and glycerone sulfate (but with a much lower affinity).
Class: Oxidoreductases (EC 1.-.-.-) > Acting on the CH-OH group of donors (EC 1.1.-.-) > With NAD(+) or NADP(+) as acceptor (EC 1.1.1.-)
Rhea reactions: sn-glycerol 3-phosphate + NAD(+) = dihydroxyacetone phosphate + NADH + H(+) (RHEA:11092)
Pathways recorded on its proteins:
- Phospholipid metabolism; alpha-glycerophosphate cycle (5)
- Membrane lipid metabolism; glycerophospholipid metabolism (3)

Swiss-Prot proteins (53 in 39 organisms):
- Arabidopsis thaliana (Mouse-ear cress): DHAPRD (Q9SCX9), GLY1 (Q949Q0), At3g07690 (Q9S785), GPDHC1 (O22216)
- Bos taurus (Bovine): GPD1 (Q5EA88)
- Caenorhabditis elegans: gpdh-2 (P34517)
- Candida albicans (strain SC5314 / ATCC MYA-2876) (Yeast): GPD2 (Q59W33)
- Candida glabrata (strain ATCC 2001 / BCRC 20586 / JCM 3761 / NBRC 0622 / NRRL Y-65 / CBS 138) (Yeast) (Nakaseomyces glabratus): GPD1 (Q6FN96), GPD2 (Q6FWJ7)
- Candida tropicalis (Yeast): GPD (Q4PNS1)
- Colletotrichum gloeosporioides (Anthracnose fungus) (Glomerella cingulata): Q7Z8E7
- Cuphea lanceolata (Cigar flower): GPDH (P52425)
- Danio rerio (Zebrafish) (Brachydanio rerio): gpd1l (Q5XIZ6)
- Drosophila americana (Fruit fly): Gpdh1 (Q27556)
- Drosophila ezoana (Fruit fly): Gpdh1 (Q27567)
- Drosophila kanekoi (Fruit fly): Gpdh1 (O97463)
- Drosophila melanogaster (Fruit fly): Gpdh1 (P13706)
- Drosophila virilis (Fruit fly): Gpdh1 (P07735)
- Eremothecium gossypii (strain ATCC 10895 / CBS 109.51 / FGSC 9923 / NRRL Y-1056) (Yeast) (Ashbya gossypii): GPD (Q759G5)
- Homo sapiens (Human): GPD1L (Q8N335), GPD1 (P21695)
- Lachancea thermotolerans (Yeast) (Kluyveromyces thermotolerans): GPD (Q7ZA45)
- Leishmania major: GPD (Q4QHG4)
- Leishmania mexicana: GPD (P90551)
- Mus musculus (Mouse): Gpd1l (Q3ULJ0), Gpd1 (P13707)
- Oryctolagus cuniculus (Rabbit): GPD1 (P08507)
- Oryza sativa subsp. japonica (Rice): Os07g0229800 (Q8H2J9), Os01g0939600 (Q8S0G4), Os01g0801600 (Q8S2G5), Os05g0495700 (Q65X70)
- Pichia angusta (Yeast) (Hansenula polymorpha): GPD (Q7ZA43)
- Pongo abelii (Sumatran orangutan) (Pongo pygmaeus abelii): GPD1L (Q5R5V3), GPD1 (Q5RCE0)
- Pyricularia oryzae (strain 70-15 / ATCC MYA-4617 / FGSC 8958) (Rice blast fungus) (Magnaporthe oryzae): MGG_00067 (P0CT11)
- Pyricularia oryzae (strain Y34) (Rice blast fungus) (Magnaporthe oryzae): OOU_Y34scaffold00217g6 (L7IGD3)
- Rattus norvegicus (Rat): Gpd1 (O35077)
- Saccharomyces cerevisiae (strain ATCC 204508 / S288c) (Baker's yeast): GPD1 (Q00055), GPD2 (P41911)
- Saccharomyces uvarum (Yeast) (Saccharomyces bayanus var. uvarum): GPD1 (Q6J5J3)
- Schizosaccharomyces pombe (strain 972 / ATCC 24843) (Fission yeast): gpd1 (P21696), gpd2 (Q09845)
- Takifugu rubripes (Japanese pufferfish) (Fugu rubripes): gpd1 (O57656)
- Trichoderma atroviride (Hypocrea atroviridis): gld1 (Q6UGN0)
- Trypanosoma brucei brucei: GPD (P90593)
- Trypanosoma brucei rhodesiense: GPD (Q26756)
- Williopsis jadinii (Torula yeast) (Cyberlindnera jadinii): gpd1 (Q6ZZF4), gpd2 (Q6ZYA7)
- Xenopus laevis (African clawed frog): gpd1l (Q801R8)
- Xenopus tropicalis (Western clawed frog) (Silurana tropicalis): gpd1l (Q6P824)
- Yarrowia lipolytica (strain CLIB 122 / E 150) (Yeast) (Candida lipolytica): GPD1 (Q9UVF4)
- Zygosaccharomyces rouxii (Yeast) (Saccharomyces rouxii): GPD1 (Q9HGY2), GPD2 (Q9HGY1)
